Pathway: Ascorbate and aldarate metabolism
KEGG reference pathway map00053
Class: Metabolism > Carbohydrate metabolism

Ascorbate biosynthesis, animals, glucose-1P => ascorbate (module M00129):
Step 1: D-Glucose 1-phosphate => UDP-glucose. Reaction R00289: UTP + D-Glucose 1-phosphate <=> Diphosphate + UDP-glucose [EC 2.7.7.64, 2.7.7.9]. Catalysed by UTP--glucose-1-phosphate uridylyltransferase (UGP2, galU, K00963); UDP-sugar pyrophosphorylase (USP, K12447). Genes: human UGP2; budding yeast YHL012W, UGP1; Arabidopsis UGP1, UGP2, USP; E. coli galU, galF.
Step 2: UDP-glucose => UDP-glucuronate. Reaction R00286: UDP-glucose + H2O + 2 NAD+ <=> UDP-glucuronate + 2 NADH + 2 H+ [EC 1.1.1.22]. Catalysed by UDPglucose 6-dehydrogenase (UGDH, ugd, K00012). Genes: human UGDH; Arabidopsis UGD1, AT3G01010, UGD2, UGD3, UDG4; E. coli ugd.
Step 3: UDP-glucuronate <=> beta-D-Glucuronoside. Reaction R01383: UDP-glucuronate + ROH <=> UDP + beta-D-Glucuronoside [EC 2.4.1.17]. Catalysed by glucuronosyltransferase (UGT, K00699). Genes: human UGT2B11, UGT2A1, UGT2B28, UGT1A10, UGT1A8, UGT1A7, UGT1A6, UGT1A5, UGT1A9, UGT1A4, UGT1A1, UGT1A3, UGT2A2, UGT2B4, UGT2B7, UGT2B10, UGT2B15, UGT2B17, UGT2A3.
Step 4: beta-D-Glucuronoside => D-Glucuronate. Reaction R01478: H2O + beta-D-Glucuronoside <=> D-Glucuronate + Alcohol [EC 3.2.1.31]. Catalysed by beta-glucuronidase (uidA, GUSB, K01195); klotho (KL, K14756). Genes: human GUSB, KL; E. coli uidA.
Step 5: D-Glucuronate <=> L-Gulonate. Reaction R01481: L-Gulonate + NADP+ <=> D-Glucuronate + NADPH + H+ [EC 1.1.1.19, 1.1.1.2]. Catalysed by alcohol dehydrogenase (NADP+) (AKR1A1, adh, K00002). Genes: human AKR1A1; budding yeast ADH7, ADH6; Arabidopsis AKR4C10, AT5G01670.
Step 6: L-Gulonate <=> L-Gulono-1,4-lactone. Reaction R02933: L-Gulono-1,4-lactone + H2O <=> L-Gulonate [EC 3.1.1.17, 3.1.1.25]. Catalysed by gluconolactonase (gnl, RGN, K01053). Genes: human RGN.
Step 7: L-Gulono-1,4-lactone => Ascorbate. Reaction R03184: L-Gulono-1,4-lactone + Oxygen <=> L-xylo-Hexulonolactone + Hydrogen peroxide [EC 1.1.3.8]. Catalysed by L-gulonolactone oxidase (GULO, K00103). Genes: Arabidopsis GulLO1, GulLO5, GulLO2, GulLO6, GulLO3, GulLO7, GulLO4. Then: Reaction R00647: Ascorbate <=> L-xylo-Hexulonolactone [EC 1.1.3.8]. Enzyme: L-gulonolactone oxidase. Alternatively: Reaction R10053: L-Gulono-1,4-lactone + Oxygen <=> Ascorbate + Hydrogen peroxide [EC 1.1.3.8]. Catalysed by L-gulonolactone oxidase (GULO, K00103). Genes: Arabidopsis GulLO1, GulLO5, GulLO2, GulLO6, GulLO3, GulLO7, GulLO4.

Ascorbate degradation, ascorbate => D-xylulose-5P (module M00550):
Step 1: Ascorbate => L-Ascorbate 6-phosphate. Reaction R07671: Protein N(pi)-phospho-L-histidine + Ascorbate <=> Protein histidine + L-Ascorbate 6-phosphate [EC 2.7.1.194]. Catalysed by ascorbate PTS system EIIA or EIIAB component (ulaC, sgaA, K02821); ascorbate PTS system EIIB component (ulaB, sgaB, K02822); ascorbate PTS system EIIC component (ulaA, sgaT, K03475). Genes: E. coli ulaC, ulaB, ulaA.
Step 2: L-Ascorbate 6-phosphate => 3-Dehydro-L-gulonate 6-phosphate. Reaction R07677: L-Ascorbate 6-phosphate + H2O <=> 3-Dehydro-L-gulonate 6-phosphate [EC 3.1.1.-]. Catalysed by L-ascorbate 6-phosphate lactonase (ulaG, K03476). Genes: E. coli ulaG.
Step 3: 3-Dehydro-L-gulonate 6-phosphate => L-Xylulose 5-phosphate. Reaction R07125: 3-Dehydro-L-gulonate 6-phosphate + H+ <=> L-Xylulose 5-phosphate + CO2 [EC 4.1.1.85]. Catalysed by 3-dehydro-L-gulonate-6-phosphate decarboxylase (ulaD, sgaH, K03078). Genes: E. coli sgbH, ulaD.
Step 4: L-Xylulose 5-phosphate => L-Ribulose 5-phosphate. Reaction R03244: L-Ribulose 5-phosphate <=> L-Xylulose 5-phosphate [EC 5.1.3.22]. Catalysed by L-ribulose-5-phosphate 3-epimerase (ulaE, sgaU, K03079). Genes: E. coli sgbU, ulaE.
Step 5: Reaction R05850: L-Ribulose 5-phosphate <=> D-Xylulose 5-phosphate [EC 5.1.3.4]. Catalysed by L-ribulose-5-phosphate 4-epimerase (araD, ulaF, K03077). Genes: E. coli araD, sgbE, ulaF.

UDP-GlcA biosynthesis, myo-inositol => GlcA => UDP-GlcA (module M00994):
Step 1: myo-Inositol => D-Glucuronate. Reaction R01184: myo-Inositol + Oxygen <=> D-Glucuronate + H2O [EC 1.13.99.1]. Catalysed by inositol oxygenase (MIOX, K00469). Genes: human MIOX; Arabidopsis MIOX1, MIOX2, MIOX4, MIOX5.
Step 2: D-Glucuronate <=> D-Glucuronate 1-phosphate. Reaction R01476: ATP + D-Glucuronate <=> ADP + D-Glucuronate 1-phosphate [EC 2.7.1.43]. Catalysed by glucuronokinase (GLCAK, K16190). Genes: Arabidopsis GLCAK, AT5G14470.
Step 3: D-Glucuronate 1-phosphate => UDP-glucuronate. Reaction R01381: UTP + D-Glucuronate 1-phosphate <=> Diphosphate + UDP-glucuronate [EC 2.7.7.44, 2.7.7.64]. Catalysed by UDP-sugar pyrophosphorylase (USP, K12447). Genes: Arabidopsis USP.

UDP-GlcA/GalA biosynthesis, UDP-Glc => UDP-GlcA => UDP-GalA (module M00999):
Step 1: UDP-glucose => UDP-glucuronate. Reaction R00286 (UGDH), as in step 2 of module M00129.
Step 2: Reaction R01385: UDP-glucuronate <=> UDP-D-galacturonate [EC 5.1.3.6]. Catalysed by UDP-glucuronate 4-epimerase (GAE, cap1J, K08679). Genes: Arabidopsis GAE2, GAE4, GAE6, GAE3, GAE5, GAE1.

Ascorbate biosynthesis, plants, fructose-6P => ascorbate (module M00114):
Step 1: D-Fructose 6-phosphate => D-Mannose 6-phosphate. Reaction R00772: D-Mannose 6-phosphate <=> D-Fructose 6-phosphate [EC 5.3.1.8]. Catalysed by mannose-6-phosphate isomerase (manA, MPI, K01809). Genes: human MPI; budding yeast PMI40; Arabidopsis DIN9, MEE31; E. coli manA.
Step 2: Reaction R01818: D-Mannose 6-phosphate <=> D-Mannose 1-phosphate [EC 5.4.2.8]. Catalysed by phosphomannomutase (PMM, K17497). Genes: human PMM1, PMM2; budding yeast SEC53; Arabidopsis PMM.
Step 3: D-Mannose 1-phosphate => GDP-mannose. Reaction R00885: GTP + D-Mannose 1-phosphate <=> Diphosphate + GDP-mannose [EC 2.7.7.13]. Catalysed by mannose-1-phosphate guanylyltransferase (GMPP, K00966). Genes: human GMPPB, GMPPA; budding yeast PSA1; Arabidopsis AT1G74910, AT2G04650, CYT1, AT3G55590, AT4G30570.
Step 4: Reaction R00889: GDP-mannose <=> GDP-L-galactose [EC 5.1.3.18]. Catalysed by GDP-D-mannose 3', 5'-epimerase (GME, K10046). Genes: Arabidopsis GME.
Step 5: GDP-L-galactose => beta-L-Galactose 1-phosphate. Reaction R07678: GDP-L-galactose + D-Mannose 1-phosphate <=> beta-L-Galactose 1-phosphate + GDP-mannose [EC 2.7.7.69]. Catalysed by GDP-L-galactose phosphorylase (VTC2_5, K14190). Genes: Arabidopsis VTC2, VTC5.
Step 6: beta-L-Galactose 1-phosphate => L-Galactose. Reaction R07674: beta-L-Galactose 1-phosphate + H2O <=> L-Galactose + Orthophosphate [EC 3.1.3.93]. Catalysed by inositol-phosphate phosphatase / L-galactose 1-phosphate phosphatase (VTC4, K10047); inositol-phosphate phosphatase / L-galactose 1-phosphate phosphatase / histidinol-phosphatase (IMPL2, K18649). Genes: Arabidopsis VTC4, IMPL2.
Step 7: L-Galactose => L-Galactono-1,4-lactone. Reaction R07675: L-Galactose + NAD+ <=> L-Galactono-1,4-lactone + NADH + H+ [EC 1.1.1.122, 1.1.1.316]. Catalysed by D-threo-aldose 1-dehydrogenase (K00064); L-galactose dehydrogenase (GalDH, K17744); D-threo-aldose 1-dehydrogenase (HSD17B14, K28472). Genes: human HSD17B14; Arabidopsis AT4G33670.
Step 8: L-Galactono-1,4-lactone => Ascorbate. Reaction R00640: L-Galactono-1,4-lactone + 2 Ferricytochrome c <=> Ascorbate + 2 Ferrocytochrome c + 2 H+ [EC 1.3.2.3]. Catalysed by L-galactono-1,4-lactone dehydrogenase (GLDH, K00225). Genes: Arabidopsis GLDH.

Further reactions:
- UDP-glucuronate => D-Glucuronate. Reaction R08615: UDP-glucuronate + H2O <=> UDP + D-Glucuronate [EC 2.4.1.17]. Catalysed by glucuronosyltransferase (UGT, K00699). Genes: human UGT2B11, UGT2A1, UGT2B28, UGT1A10, UGT1A8, UGT1A7, UGT1A6, UGT1A5, UGT1A9, UGT1A4, UGT1A1, UGT1A3, UGT2A2, UGT2B4, UGT2B7, UGT2B10, UGT2B15, UGT2B17, UGT2A3.
- L-Gulono-1,4-lactone <=> D-Glucuronolactone. Reaction R03183: L-Gulono-1,4-lactone + NADP+ <=> D-Glucuronolactone + NADPH + H+ [EC 1.1.1.20]. Enzyme: glucuronolactone reductase.
- D-Glucuronolactone <=> D-Glucuronate. Reaction R01483: D-Glucuronolactone + H2O <=> D-Glucuronate [EC 3.1.1.19]. Enzyme: uronolactonase.
- D-Glucuronolactone <=> D-Glucarate. Reaction R02957: D-Glucuronolactone + NAD+ + 2 H2O <=> D-Glucarate + NADH + H+ [EC 1.2.1.3]. Catalysed by aldehyde dehydrogenase (NAD+) (ALDH, K00128); aldehyde dehydrogenase family 9 member A1 (ALDH9A1, K00149); aldehyde dehydrogenase family 7 member A1 (ALDH7A1, K14085). Genes: human ALDH2, ALDH1B1, ALDH3A2, ALDH9A1, ALDH7A1; budding yeast ALD5, HFD1, ALD3, ALD2, ALD4, ALD6; Arabidopsis ALDH2B7, ALDH3H1, ALDH2B4, ALDH22A1, ALDH3I1, ALDH3F1, ALDH7B4.
- D-Glucarate <=> 5-Dehydro-4-deoxy-D-glucarate. Reaction R02752: D-Glucarate <=> 5-Dehydro-4-deoxy-D-glucarate + H2O [EC 4.2.1.40]. Catalysed by glucarate dehydratase (gudD, K01706). Genes: E. coli gudD.
- 5-Dehydro-4-deoxy-D-glucarate <=> 2,5-Dioxopentanoate. Reaction R02279: 5-Dehydro-4-deoxy-D-glucarate <=> 2,5-Dioxopentanoate + H2O + CO2 [EC 4.2.1.41]. Catalysed by 5-dehydro-4-deoxyglucarate dehydratase (kdgD, K01707).
- 2,5-Dioxopentanoate <=> 2-Oxoglutarate. Reaction R00264: 2,5-Dioxopentanoate + NADP+ + H2O <=> 2-Oxoglutarate + NADPH + H+ [EC 1.2.1.26, 1.2.1.3]. Catalysed by aldehyde dehydrogenase (NAD+) (ALDH, K00128); 2,5-dioxopentanoate dehydrogenase (aldH, K13877); 2,5-dioxopentanoate dehydrogenase (dopDH, K19588). Genes: human ALDH2, ALDH1B1, ALDH3A2; budding yeast ALD5, HFD1, ALD3, ALD2, ALD4, ALD6; Arabidopsis ALDH2B7, ALDH3H1, ALDH2B4, ALDH22A1, ALDH3I1, ALDH3F1.
- 5-Dehydro-4-deoxy-D-glucarate <=> 2-Hydroxy-3-oxopropanoate + Pyruvate. Reaction R02754: 5-Dehydro-4-deoxy-D-glucarate <=> Pyruvate + 2-Hydroxy-3-oxopropanoate [EC 4.1.2.20]. Catalysed by 2-dehydro-3-deoxyglucarate aldolase (garL, K01630). Genes: E. coli garL.
- Reaction R03277: 2-Hydroxy-3-oxopropanoate + Pyruvate <=> 2-Dehydro-3-deoxy-D-glucarate [EC 4.1.2.20]. Catalysed by 2-dehydro-3-deoxyglucarate aldolase (garL, K01630). Genes: E. coli garL.
- D-Glucarate <=> 2-Dehydro-3-deoxy-D-glucarate. Reaction R08056: D-Glucarate <=> 2-Dehydro-3-deoxy-D-glucarate + H2O [EC 4.2.1.40]. Catalysed by glucarate dehydratase (gudD, K01706). Genes: E. coli gudD.
- Ascorbate => Dehydroascorbate. Reaction R00068: Oxygen + 2 Ascorbate <=> 2 Dehydroascorbate + 2 H2O [EC 1.10.3.3]. Catalysed by L-ascorbate oxidase (K00423). Genes: Arabidopsis sks14, sks12, sks11, sks13, AT5G21100, AT5G21105.
- Dehydroascorbate <=> Ascorbate. Reaction R01108: Dehydroascorbate + 2 Glutathione <=> Glutathione disulfide + Ascorbate [EC 1.8.5.1]. Catalysed by glutathione dehydrogenase/transferase (DHAR, K21888). Genes: Arabidopsis AT1G19550, DHAR1, DHAR2, DHAR3.
- Ascorbate => Monodehydroascorbate. Reaction R00645: 2 Ascorbate + Acceptor <=> 2 Monodehydroascorbate + Reduced acceptor [EC 1.14.-.-].
- Monodehydroascorbate => Ascorbate. Reaction R00095: NAD+ + 2 Ascorbate <=> NADH + 2 Monodehydroascorbate + H+ [EC 1.6.5.4]. Catalysed by monodehydroascorbate reductase (NADH) (K08232). Genes: Arabidopsis MDAR6, MDHAR, MDAR4, MDAR1, ATMDAR2.
- Ascorbate => Threonate. Reaction R00646: Ascorbate + Oxygen + H2O <=> Threonate + Oxalate.
- Threonate <=> 3-Dehydro-L-threonate. Reaction R03733: Threonate + NAD+ <=> 3-Dehydro-L-threonate + NADH + H+ [EC 1.1.1.129]. Enzyme: L-threonate 3-dehydrogenase.
- Ascorbate => Dehydroascorbate. Reaction R07679: Ascorbate + 2 Ferricytochrome c <=> Dehydroascorbate + 2 Ferrocytochrome c + 2 H+ [EC 1.3.2.3]. Catalysed by L-galactono-1,4-lactone dehydrogenase (GLDH, K00225). Genes: Arabidopsis GLDH.
- Dehydroascorbate => (4R,5S)-4,5,6-Trihydroxy-2,3-dioxohexanoate. Reaction R04785: Dehydroascorbate + H2O <=> (4R,5S)-4,5,6-Trihydroxy-2,3-dioxohexanoate [EC 3.1.1.17]. Enzyme: gluconolactonase.
- (4R,5S)-4,5,6-Trihydroxy-2,3-dioxohexanoate => L-Xylonate. Reaction R04515: (4R,5S)-4,5,6-Trihydroxy-2,3-dioxohexanoate + H2O <=> L-Xylonate + CO2 [EC 4.1.1.-].
- (4R,5S)-4,5,6-Trihydroxy-2,3-dioxohexanoate => L-Lyxonate. Reaction R04784: (4R,5S)-4,5,6-Trihydroxy-2,3-dioxohexanoate + H2O <=> L-Lyxonate + CO2 [EC 4.1.1.-].
- L-Lyxonate => 2-Dehydro-3-deoxy-L-arabinonate. Reaction R12761: L-Lyxonate <=> 2-Dehydro-3-deoxy-L-arabinonate + H2O [EC 4.2.1.176]. Catalysed by L-lyxonate dehydratase (lxyD, K25260).
- 2-Dehydro-3-deoxy-L-arabinonate <=> Pyruvate. Reaction R01784: 2-Dehydro-3-deoxy-L-arabinonate <=> Pyruvate + Glycolaldehyde [EC 4.1.2.18]. Enzyme: 2-dehydro-3-deoxy-L-pentonate aldolase.
- 2-Dehydro-3-deoxy-L-arabinonate <=> 2,5-Dioxopentanoate. Reaction R02278: 2-Dehydro-3-deoxy-L-arabinonate <=> 2,5-Dioxopentanoate + H2O [EC 4.2.1.43]. Catalysed by 2-keto-3-deoxy-L-arabinonate dehydratase (araD, K13876).
- Ascorbate => Monodehydroascorbate. Reaction R09540: 2 Ascorbate + Hydrogen peroxide <=> 2 Monodehydroascorbate + 2 H2O [EC 1.11.1.11]. Catalysed by L-ascorbate peroxidase (K00434). Genes: Arabidopsis APX1, TAPX, APX2, SAPX, APX6, APX3, APX5.
- Monodehydroascorbate <=> Dehydroascorbate. Reaction R03185: 2 Monodehydroascorbate + Acceptor <=> 2 Dehydroascorbate + Reduced acceptor.
- Monodehydroascorbate <=> Dehydroascorbate. Reaction R03186: 2 Monodehydroascorbate <=> Dehydroascorbate + Ascorbate [EC 1.11.1.11]. Enzyme: L-ascorbate peroxidase.
- UDP-D-galacturonate => 1-Phospho-alpha-D-galacturonate. Reaction R02634: UDP-D-galacturonate + Diphosphate <=> 1-Phospho-alpha-D-galacturonate + UTP [EC 2.7.7.-].
- 1-Phospho-alpha-D-galacturonate => D-Galacturonate. Reaction R12661: 1-Phospho-alpha-D-galacturonate + H2O <=> D-Galacturonate + Orthophosphate [EC 3.1.3.-].
- D-Galacturonate => D-Galactaro-1,5-lactone. Reaction R10841: D-Galacturonate + NAD+ <=> D-Galactaro-1,5-lactone + NADH + H+ [EC 1.1.1.203]. Catalysed by uronate dehydrogenase (udh, K18981).
- Reaction R10846: D-Galactaro-1,5-lactone <=> D-Galactaro-1,4-lactone [EC 5.4.1.4]. Catalysed by D-galactarolactone isomerase (gli, K18982).
- Reaction R10847: D-Galactaro-1,4-lactone <=> 5-Dehydro-4-deoxy-D-glucarate [EC 5.5.1.27]. Catalysed by D-galactarolactone cycloisomerase (gci, K18983).
- Reaction R07672: GDP-mannose <=> GDP-L-gulose [EC 5.1.3.18]. Catalysed by GDP-D-mannose 3', 5'-epimerase (GME, K10046). Genes: Arabidopsis GME.
- Reaction R07673: GDP-L-gulose <=> GDP-L-galactose [EC 5.1.3.-]. Catalysed by GDP-D-mannose 3', 5'-epimerase (GME, K10046). Genes: Arabidopsis GME.
- L-Galactose => L-Galactono-1,5-lactone. Reaction R12156: L-Galactose + NADP+ <=> L-Galactono-1,5-lactone + NADPH + H+ [EC 1.1.1.-]. Catalysed by L-galactose 1-dehydrogenase (NADP+) (lgaA, K23003).
- L-Galactono-1,5-lactone => L-Galactonate. Reaction R12155: L-Galactono-1,5-lactone + H2O <=> L-Galactonate [EC 3.1.1.-]. Catalysed by L-galactono-1,5-lactonase (lgaB, K23004).
- L-Galactonate <=> D-Galacturonate. Reaction R07676: L-Galactonate + NADP+ <=> D-Galacturonate + NADPH + H+ [EC 1.1.1.365, 1.1.1.-]. Catalysed by D-galacturonate reductase (GALUR, K19642).
- L-Galactonate => L-Galactono-1,4-lactone. Reaction R07680: L-Galactono-1,4-lactone + H2O <=> L-Galactonate [EC 3.1.1.-].
- L-Galactono-1,4-lactone => Ascorbate. Reaction R00643: L-Galactono-1,4-lactone + Oxygen <=> Ascorbate + Hydrogen peroxide [EC 1.3.3.12]. Enzyme: L-galactonolactone oxidase.
- L-Galactonate => D-Tagaturonate. Reaction R12146: L-Galactonate + NAD+ <=> D-Tagaturonate + NADH + H+ [EC 1.1.1.414]. Catalysed by L-galactonate 5-dehydrogenase (lgaC, K23005); L-galactonate 5-dehydrogenase (lgoD, K23007). Genes: E. coli lgoD.
- D-Arabinose <=> D-Arabinono-1,4-lactone. Reaction R01574: D-Arabinose + NAD+ <=> D-Arabinono-1,4-lactone + NADH + H+ [EC 1.1.1.116, 1.1.1.117]. Catalysed by D-arabinose 1-dehydrogenase (ARA2, K00062); D-arabinose 1-dehydrogenase (ARA1, K00063). Genes: budding yeast ARA2, ARA1.
- D-Arabinono-1,4-lactone <=> D-Arabinonate. Reaction R02714: D-Arabinono-1,4-lactone + H2O <=> D-Arabinonate [EC 3.1.1.30]. Enzyme: D-arabinonolactonase.
- D-Arabinonate <=> 2-Dehydro-3-deoxy-D-xylonate. Reaction R03032: D-Arabinonate <=> 2-Dehydro-3-deoxy-D-xylonate + H2O [EC 4.2.1.5]. Catalysed by D-arabinonate dehydratase (araD, K01683).
- 2-Dehydro-3-deoxy-D-xylonate <=> 2,5-Dioxopentanoate. Reaction R09186: 2-Dehydro-3-deoxy-D-xylonate <=> 2,5-Dioxopentanoate + H2O [EC 4.2.1.141]. Catalysed by 2-dehydro-3-deoxy-D-arabinonate dehydratase (kdaD, xacE, K14259).
- D-Arabinono-1,4-lactone => Dehydro-D-arabinono-1,4-lactone. Reaction R02715: D-Arabinono-1,4-lactone + Oxygen <=> Dehydro-D-arabinono-1,4-lactone + Hydrogen peroxide [EC 1.1.3.37]. Catalysed by D-arabinono-1,4-lactone oxidase (ALO, K00107). Genes: budding yeast ALO1.
- D-Arabinose <=> D-Arabinono-1,4-lactone. Reaction R01575: D-Arabinose + NADP+ <=> D-Arabinono-1,4-lactone + NADPH + H+ [EC 1.1.1.117, 1.1.1.427]. Catalysed by D-arabinose 1-dehydrogenase (ARA1, K00063); D-arabinose 1-dehydrogenase (NADP+) (araDH, K19590). Genes: budding yeast ARA1.
- L-Arabinose <=> L-Arabinono-1,4-lactone. Reaction R01757: L-Arabinose + NAD+ <=> L-Arabinono-1,4-lactone + NADH + H+ [EC 1.1.1.376, 1.1.1.46]. Catalysed by L-arabinose 1-dehydrogenase (araA, K13873); L-arabinose 1-dehydrogenase [NAD(P)+] (araDH, K19660).
- L-Arabinono-1,4-lactone <=> L-Arabinonate. Reaction R02526: L-Arabinono-1,4-lactone + H2O <=> L-Arabinonate [EC 3.1.1.15]. Catalysed by L-arabinonolactonase (araB, K13874); D-xylono/L-arabinono-1,4-lactonase (xacC, K24443).
- L-Arabinonate <=> 2-Dehydro-3-deoxy-L-arabinonate. Reaction R02522: L-Arabinonate <=> 2-Dehydro-3-deoxy-L-arabinonate + H2O [EC 4.2.1.25]. Catalysed by L-arabonate dehydrase (araC, K13875).
- 3-Dehydro-L-gulonate <=> (4R,5S)-4,5,6-Trihydroxy-2,3-dioxohexanoate. Reaction R02637: 3-Dehydro-L-gulonate + NAD+ <=> (4R,5S)-4,5,6-Trihydroxy-2,3-dioxohexanoate + NADH + H+ [EC 1.1.1.130]. Catalysed by 3-dehydro-L-gulonate 2-dehydrogenase (dlgD, K08092). Genes: E. coli yiaK.
- 3-Dehydro-L-gulonate <=> (4R,5S)-4,5,6-Trihydroxy-2,3-dioxohexanoate. Reaction R02639: 3-Dehydro-L-gulonate + NADP+ <=> (4R,5S)-4,5,6-Trihydroxy-2,3-dioxohexanoate + NADPH + H+ [EC 1.1.1.130]. Catalysed by 3-dehydro-L-gulonate 2-dehydrogenase (dlgD, K08092). Genes: E. coli yiaK.
- D-Galactarate <=> 5-Dehydro-4-deoxy-D-glucarate. Reaction R05608: D-Galactarate <=> 5-Dehydro-4-deoxy-D-glucarate + H2O [EC 4.2.1.42]. Catalysed by galactarate dehydratase (garD, K01708); L-talarate/galactarate dehydratase (talrD-galrD, K20023). Genes: E. coli garD.
- 3-Dehydro-L-gulonate => 3-Dehydro-L-gulonate 6-phosphate. Reaction R07127: 3-Dehydro-L-gulonate + ATP <=> 3-Dehydro-L-gulonate 6-phosphate + ADP [EC 2.7.1.53]. Catalysed by L-xylulokinase (lyxK, K00880). Genes: E. coli lyxK.
- L-Arabinose <=> L-Arabinono-1,4-lactone. Reaction R10787: L-Arabinose + NADP+ <=> L-Arabinono-1,4-lactone + NADPH + H+ [EC 1.1.1.376]. Catalysed by L-arabinose 1-dehydrogenase (araA, K13873); L-arabinose 1-dehydrogenase [NAD(P)+] (araDH, K19660).

Other compounds on the map:
- L-Gulose (C15923)
- L-Gulose 1-phosphate (C15924)

Modules:
- Ascorbate biosynthesis, animals, glucose-1P => ascorbate (M00129)
- Ascorbate biosynthesis, plants, fructose-6P => ascorbate (M00114)
- Ascorbate degradation, ascorbate => D-xylulose-5P (M00550)
- UDP-GlcA/GalA biosynthesis, UDP-Glc => UDP-GlcA => UDP-GalA (M00999)
- UDP-GlcA biosynthesis, myo-inositol => GlcA => UDP-GlcA (M00994)

Related pathways:
- Citrate cycle (TCA cycle) (map00020)
- Pentose and glucuronate interconversions (map00040)
- Fructose and mannose metabolism (map00051)
- Amino sugar and nucleotide sugar metabolism (map00520)
- Glyoxylate and dicarboxylate metabolism (map00630)

Cross-references:
- GO: 0019852 0019577 0019572

References:
- Linster CL and Van Schaftingen E. Vitamin C. Biosynthesis, recycling and degradation in mammals. FEBS J 274:1-22 (2007) doi:10.1111/j.1742-4658.2006.05607.x
- Valpuesta V and Botella MA. Biosynthesis of L-ascorbic acid in plants: new pathways for an old antioxidant. Trends Plant Sci 9:573-7 (2004) doi:10.1016/j.tplants.2004.10.002
- Davey MW et al. Ascorbate biosynthesis in Arabidopsis cell suspension culture. Plant Physiol 121:535-43 (1999) doi:10.1104/pp.121.2.535
- Conklin PL et al. Arabidopsis thaliana VTC4 encodes L-galactose-1-P phosphatase, a plant ascorbic acid biosynthetic enzyme. J Biol Chem 281:15662-70 (2006) doi:10.1074/jbc.M601409200
- Linster CL et al. Arabidopsis VTC2 Encodes a GDP-L-Galactose Phosphorylase, the Last Unknown Enzyme in the Smirnoff-Wheeler Pathway to Ascorbic Acid in Plants. J Biol Chem 282:18879-85 (2007) doi:10.1074/jbc.M702094200
- Campos E et al. Regulation of expression of the divergent ulaG and ulaABCDEF operons involved in LaAscorbate dissimilation in Escherichia coli. J Bacteriol 186:1720-8 (2004) doi:10.1128/JB.186.6.1720-1728.2004
- Zhang Z et al. The ascorbate transporter of Escherichia coli. J Bacteriol 185:2243-50 (2003) doi:10.1128/JB.185.7.2243-2250.2003
- PubMed ids linked to this entry: 10517845, 12644495, 14996803, 15564123, 16595667, 17222174, 17462988
